MNXR178770: TRANS-RXNAVI-26433.ce.brachyexp.CPD-9388_CPD-9388

Reaction: beta-colitopyranose [side 1] = beta-colitopyranose [side 2]
Mass and charge balanced. Transport between compartments.

The same reaction in each source database:
- ModelSEED rxn29438 (TRANS-RXNAVI-26433.ce.brachyexp.CPD-9388_CPD-9388): Colitose [outside] = Colitose [inside]
